Curated chemical-gene interactions, Comparative Toxicogenomics Database
Organism: organism not stated

Interactions in context:
- the compound binds to and results in increased activity of ADRB2 protein (PMID 22483689)

Compound: olodaterol (MeSH C549647)
